Text mining of the figure suggests these Homo sapiens genes: TLR4, MYD88, HMGB1, IL6R, STAT3, SOX9

Caption: A possible mechanism of action of glycyrrhizin (GL) in colon cancer. GL inhibits the binding of its target protein HMGB1 to the toll-like receptor 4 (TLR4) receptor and blocks the downstream MyD88-NEMO pathway. Subsequently, NF-κB nuclear translocation induces the pro-inflammatory factors IL-6 and TNF-α. GL also suppresses COX-2 expression. In addition, the inhibition of inflammatory cytokines IL-6 and TNF-α lowers the expression of downstream DNA damage markers including 8-NitroG and 8-OxodG. IL-6-induced cancer stem cell markers, YAP1 and SOX9, are also inhibited by GL. Therefore, GL attenuates carcinogenesis by inhibiting inflammation in ulcerative colitis-colorectal cancer. Note—pathways are simplified and only key elements are shown.
Paper: Glycyrrhizin Attenuates Carcinogenesis by Inhibiting the Inflammatory Response in a Murine Model of Colorectal Cancer. Guifeng Wang, et al. Int J Mol Sci. 2021 Mar;22(5):2609. PMC7961658, Figure 7
Pathway figure: Possible mechanism of action of glycyrrhizin (GL) in colon cancer
